# 5,8-dihydroxy-2-naphthoate synthase
KEGG ortholog K11785
Symbol: mqnD
EC: 4.1.99.29

[Reactions catalysed]
  Cyclic dehypoxanthine futalosine <=> 1,4-Dihydroxy-6-naphthoate + Glycerone (R08589)

[Pathways]
  Ubiquinone and other terpenoid-quinone biosynthesis (map00130)
  Metabolic pathways (map01100)
  Biosynthesis of secondary metabolites (map01110)
  Biosynthesis of cofactors (map01240)

[Modules]
  Menaquinone biosynthesis, futalosine pathway (M00930)
  Menaquinone biosynthesis, modified futalosine pathway (M00931)

[Functional classification]
  Enzymes > 4. Lyases > 4.1  Carbon-carbon lyases > 4.1.99  Other carbon-carbon lyases > 4.1.99.29  5,8-dihydroxy-2-naphthoate synthase

[Cross-references]
  COG: COG2107

[References]
  Hiratsuka T et al. An alternative menaquinone biosynthetic pathway operating in microorganisms. Science 321:1670-3 (2008) doi:10.1126/science.1160446
